lysine 6-dehydrogenase
Rhea reaction RHEA:12408

Enzyme classification: EC 1.4.1.18, lysine 6-dehydrogenase
Equation: L-lysine + NAD(+) = L-1-piperideine-6-carboxylate + NH4(+) + NADH + 2 H(+)
Left side:
- L-lysine [L-lysinium(1+)]: CHEBI:32551; formula C6H15N2O2, charge 1; SMILES [NH3+]CCCC[C@H]([NH3+])C(=O)[O-]
- NAD(+) [NAD(1−)]: CHEBI:57540; formula C21H26N7O14P2, charge -1; SMILES NC(=O)c1ccc[n+]([C@@H]2O[C@H](COP(=O)([O-])OP(=O)([O-])OC[C@H]3O[C@@H](n4cnc5c(N)ncnc54)[C@H](O)[C@@H]3O)[C@@H](O)[C@H]2O)c1
Right side:
- L-1-piperideine-6-carboxylate [(S)-1-piperideine-6-carboxylate]: CHEBI:58769; formula C6H8NO2, charge -1; SMILES O=C([O-])[C@@H]1CCCC=N1
- NH4(+) [ammonium]: CHEBI:28938; formula H4N, charge 1; SMILES [NH4+]
- NADH [NADH(2−)]: CHEBI:57945; formula C21H27N7O14P2, charge -2; SMILES NC(=O)C1=CN([C@@H]2O[C@H](COP(=O)([O-])OP(=O)([O-])OC[C@H]3O[C@@H](n4cnc5c(N)ncnc54)[C@H](O)[C@@H]3O)[C@@H](O)[C@H]2O)C=CC1
- 2 x H(+) [hydron]: CHEBI:15378; formula H, charge 1; SMILES [H+]
Reaction SMILES (left to right): [NH3+]CCCC[C@H]([NH3+])C(=O)[O-].NC(=O)C1=CC=C[N+]([C@@H]2O[C@H](COP(=O)([O-])OP(=O)([O-])OC[C@H]3O[C@@H](N4C=NC5=C4N=CN=C5N)[C@H](O)[C@@H]3O)[C@@H](O)[C@H]2O)=C1>>[H][C@@]1(C(=O)[O-])CCCC=N1.[H][N+]([H])([H])[H].NC(=O)C1=CN([C@@H]2O[C@H](COP(=O)([O-])OP(=O)([O-])OC[C@H]3O[C@@H](N4C=NC5=C4N=CN=C5N)[C@H](O)[C@@H]3O)[C@@H](O)[C@H]2O)C=CC1.[H+].[H+]
Status: approved, chemically balanced.
Gene Ontology function: GO:0050303 L-lysine 6-dehydrogenase activity
Cross-references: MetaCyc LYSINE-6-DEHYDROGENASE-RXN; KEGG R10054
Comment: Multi-step reaction: RHEA:25117 + RHEA:25121. Oxidative deamination of the epsilon-amino group of L-lysine to form L-2-aminoadipate-6-semialdehyde, which in turn nonenzymatically cyclizes to form L-1-piperideine-6-carboxylate.

Enzymes curated in Swiss-Prot (1 proteins, 1 organisms):
- Geobacillus stearothermophilus (Bacillus stearothermophilus): lysDH, Lysine 6-dehydrogenase (Q9AJC6; experimental; PMID:14766574)

Literature: PMID:14766574, PMID:6801024, PMID:2768207, PMID:20056607
